RHEA:21444: 2-coumarate reductase

Enzyme classification: EC 1.3.1.11, 2-coumarate reductase; EC 1.3.1.130, Oxidoreductases; Acting on the CH-CH group of donors; With NAD(+) or NADP(+) as acceptor
Equation: 3-(2-hydroxyphenyl)propanoate + NAD(+) = trans-2-coumarate + NADH + H(+)
Participants:
- 3-(2-hydroxyphenyl)propanoate: CHEBI:46957; formula C9H9O3, charge -1; SMILES O=C([O-])CCc1ccccc1O
- NAD(+) [NAD(1−)]: CHEBI:57540; formula C21H26N7O14P2, charge -1; SMILES NC(=O)c1ccc[n+]([C@@H]2O[C@H](COP(=O)([O-])OP(=O)([O-])OC[C@H]3O[C@@H](n4cnc5c(N)ncnc54)[C@H](O)[C@@H]3O)[C@@H](O)[C@H]2O)c1
- trans-2-coumarate: CHEBI:12875; formula C9H7O3, charge -1; SMILES O=C([O-])/C=C/c1ccccc1O
- NADH [NADH(2−)]: CHEBI:57945; formula C21H27N7O14P2, charge -2; SMILES NC(=O)C1=CN([C@@H]2O[C@H](COP(=O)([O-])OP(=O)([O-])OC[C@H]3O[C@@H](n4cnc5c(N)ncnc54)[C@H](O)[C@@H]3O)[C@@H](O)[C@H]2O)C=CC1
- H(+) [hydron]: CHEBI:15378; formula H, charge 1; SMILES [H+]
Reaction SMILES (left to right): O=C([O-])CCC1=CC=CC=C1O.NC(=O)C1=CC=C[N+]([C@@H]2O[C@H](COP(=O)([O-])OP(=O)([O-])OC[C@H]3O[C@@H](N4C=NC5=C4N=CN=C5N)[C@H](O)[C@@H]3O)[C@@H](O)[C@H]2O)=C1>>O=C([O-])/C=C/C1=C(O)C=CC=C1.NC(=O)C1=CN([C@@H]2O[C@H](COP(=O)([O-])OP(=O)([O-])OC[C@H]3O[C@@H](N4C=NC5=C4N=CN=C5N)[C@H](O)[C@@H]3O)[C@@H](O)[C@H]2O)C=CC1.[H+]
Status: approved, chemically balanced.
Gene Ontology function: GO:0047788 2-coumarate reductase activity
Cross-references: MetaCyc COUMARATE-REDUCTASE-RXN; KEGG R03709

Literature: PMID:29776925, PMID:14269315
